MNXR155354: Ceramide deacylase (sphingosine/stearate forming)

Reaction: N-octadecanoylsphingosine + H2O = sphing-4-enine + octadecanoate
Not balanced or not checked.

The same reaction in each source database:
- BiGG CRMDA18_c (Ceramide deacylase (sphingosine/stearate forming)): Octadecanoate (n-C18:0) + Sphingosine cytosol = H2O H2O + N-octadecanoylsphingosine
